Olfr1202 (MGI:MGI:3031036)
Organism: Mus musculus
Type: Gene Ontology causal activity model

Annotated activities:
- Or4c105 acts causally upstream of or within G protein-coupled receptor signaling pathway [PMID 14611657]
- Or4c105 acts causally upstream of or within sensory perception of smell [PMID 14611657]
- Or4c105 has olfactory receptor activity [PMID 14611657]
Other statements:
- Or4c105 (located in membrane) [PMID 14611657]